Relations of Homo sapiens SPECC1L in Comparative Toxicogenomics Database, through Pathway Commons
This database curates links between chemicals and genes. Its gene-to-gene pairs are inferred by rule, often only because both genes are linked to the same chemical, so the cited papers may not show a direct effect.

SPECC1L has its state changed by AQP7 [PMID 11972053, 32406909]; AQP9 [PMID 11972053, 19341753, 32406909]; AS3MT [PMID 28537708, 32406909]; CTSL [PMID 23968587, 32406909]; GSTO1 [PMID 16930657, 32406909]; PNP [PMID 12928150, 19248796, 32406909]; SLCO1B1 [PMID 16479312, 32406909].
SPECC1L is affected by 17beta-hydroxy-5alpha-androstan-3-one [PMID 29581250]; 2,3,7,8-tetrachlorodibenzodioxine [PMID 21570461, 22298810]; 2-methylcholine [PMID 21179406]; FR900359 [PMID 37730182]; all-trans-retinoic acid [PMID 33167477]; arsenite(3-) [PMID 32406909]; caffeine [PMID 35688186]; cisplatin [PMID 27594783]; coumarin [PMID 35688186]; paracetamol [PMID 21420995, 22230336, 33387578]; ribonucleotide; titanium dioxide [PMID 34973136]; urethane [PMID 28818685].
SPECC1L is in a complex with G3BP1.